Regulator: ABHD2 (abhydrolase domain containing 2, acylglycerol lipase)
Species: Homo sapiens
Database: CollecTRI2
Regulator class: DNA-binding transcription factor
Content: signed links from curated resources and from text mining of abstracts (ExTRI2); counts in brackets are statements of an increase or a decrease

Activated targets (4):
- CATSPER1 (cation channel sperm associated 1): ExTRI2; PMID 28507119
- IGHMBP2 (immunoglobulin mu DNA binding protein 2): ExTRI2; PMID 38088307
- MKI67 (marker of proliferation Ki-67): ExTRI2; PMID 38088307
- PGR (progesterone receptor): ExTRI2; PMID 26989199

Repressed targets (2):
- MAPK1 (mitogen-activated protein kinase 1): ExTRI2; PMID 27323405
- AKT1 (AKT serine/threonine kinase 1): ExTRI2; PMID 38088307

Targets with no sign in the literature, given a positive sign by the database's default rules (3):
- TGFB1 (transforming growth factor beta 1): ExTRI2; PMID 38197032
- TNF (tumor necrosis factor): ExTRI2; PMID 25175451
- IGHD (immunoglobulin heavy constant delta): ExTRI2; PMID 21406099, 28473300, 27287611, 31957883, 29441414, 22294636, 25175451
